Hierarchical activation of different subcellular pools of AMPK
AMPK hierarchy: a matter of space and time. David Carling. Cell Res. 2019 Jun;29(6):425-426. PMC6796893, Fig. 1

Model for hierarchical activation of different subcellular pools of AMPK. Discrete pools of AMPK are activated by different intensities of stimulation: high-sensitivity (low stress) activates lysosomal-associated AMPK in response to a reduction in fructose 1,6 bisphosphate (FPB); medium-sensitivity (moderate stress) activates the cytosolic fraction of AMPK in response to a modest increase in AMP (30–60 μM); low-sensitivity (severe stress) activates mitochondrial-associated AMPK in response to a marked increase in AMP (>100 μM). Binding of LKB1 to axin is necessary for phosphorylation of AMPK on Thr172 by the high- and medium-sensitivity pathways, whereas the low-sensitivity pathway is axin independent. The different subcellular pools of AMPK phosphorylate distinct downstream targets, here exemplified by phosphorylation of either ACC1 (axin-dependent, lysosomal, and cytosolic pools) and ACC2 (axin-independent, mitochondrial pool). A potential implication of these findings is that the immediate effect of AMPK activation to low-stress conditions is inhibition of anabolic pathways (e.g., lipogenesis). Activation of catabolic pathways (e.g., fatty acid oxidation) occurs only after more severe metabolic stress. AMPK activation in the nucleus was not detected even after severe metabolic stress, and this is consistent with a previous study, which reported that AMPK activation in the nucleus required elevation of intracellular Ca2+. As shown here, it is possible that activation of AMPK in the nucleus is downstream of CAMKK2 signaling, which would likely be independent of axin, and could lead to changes in gene expression, mediated by phosphorylation of transcription factors
